Transcription factor: Mapk1 (mitogen-activated protein kinase 1)
Species: Mus musculus
Database: TRRUST v2
Content: regulatory links found by sentence-based text mining and checked by hand

Targets, direction not stated (1):
- Egr1 (early growth response 1): PMID 17327421
